blood vessel morphogenesis enabled by rab13 Drer
Organism: Danio rerio
Type: Gene Ontology causal activity model
Gene products: rab13

Activities:
1. activity of rab13 [mutant phenotype: PMID 32946121]
   is causally upstream of or within blood vessel morphogenesis [mutant phenotype: PMID 32946121]